Target: FZD7+LRP5
Organism: Homo sapiens
Identifier: complex of O75084_O75197

Regulation collected from pathway and interaction resources:
1. WNT3 (Proto-oncogene Wnt-3) acts on FZD7+LRP5 [CellChatDB, CellPhoneDB, ICELLNET; PMID 24032637, 35303793]
2. WNT3A (Protein Wnt-3a) acts on FZD7+LRP5 [CellChatDB, CellPhoneDB, ICELLNET; PMID 24032637, 35303793]
3. WNT1 (Proto-oncogene Wnt-1) acts on FZD7+LRP5 [CellChatDB, CellPhoneDB, ICELLNET; PMID 28733458]
4. WNT10B (Protein Wnt-10b) acts on FZD7+LRP5 [CellChatDB, ICELLNET; PMID 29979633]
5. WNT5B (Protein Wnt-5b) acts on FZD7+LRP5 [CellPhoneDB, ICELLNET; PMID 34017835]
6. WNT7A (Protein Wnt-7a) acts on FZD7+LRP5 [CellChatDB, CellPhoneDB, ICELLNET; PMID 28733458]
7. WNT7B (Protein Wnt-7b) acts on FZD7+LRP5 [CellChatDB, CellPhoneDB, ICELLNET; PMID 28733458]
8. Signalling regulators without a cited paper, each inhibits FZD7+LRP5: APCDD1, RNF43, ZNRF3 [CellChatDB-cofactors]
9. Signalling regulators without a cited paper, each activates FZD7+LRP5: BAMBI [CellChatDB-cofactors]
10. Signalling regulators without a cited paper, each acts on FZD7+LRP5: WNT10A, WNT16, WNT2, WNT2B, WNT4, WNT6, WNT8A, WNT8B, WNT9A, WNT9B [CellChatDB, CellPhoneDB]

Intercellular roles and location: adhesion, cell surface, cell surface ligand, extracellular, matrix adhesion, plasma membrane, plasma membrane transmembrane, receptor, transmembrane